L-proline biosynthesis in Streptococcus pneumoniae (strain Taiwan19F-14)

Class: Amino-acid biosynthesis

Sub-pathway: L-glutamate 5-semialdehyde from L-glutamate
Step 1 of 2: Glutamate 5-kinase, gene proB (SPT_1268), UniProt C1CRW2, EC 2.7.2.11
  L-glutamate + ATP = L-glutamyl 5-phosphate + ADP [RHEA:14877]
  Location: Cytoplasm
  Evidence for the pathway: by sequence model
Step 2 of 2: Gamma-glutamyl phosphate reductase, gene proA (SPT_1267), UniProt C1CRW1, EC 1.2.1.41
  L-glutamate 5-semialdehyde + phosphate + NADP(+) = L-glutamyl 5-phosphate + NADPH + H(+) [RHEA:19541]
  Location: Cytoplasm
  Function: Catalyzes the NADPH-dependent reduction of L-glutamate 5-phosphate into L-glutamate 5-semialdehyde and phosphate. The product spontaneously undergoes cyclization to form 1-pyrroline-5-carboxylate.
  Evidence for the pathway: by sequence model
